SPINT2: pathway-derived functional interactions
Reactome functional interaction network. Organism: Homo sapiens.

SPINT2 inhibits (-) [inhibition] HGF, HPN, MST1.